EC 1.1.1.322: (-)-endo-fenchol dehydrogenase

Reaction catalysed:
- (1S,2S,4R)-endo-fenchol + NAD(+) = (1S,4R)-fenchone + NADH + H(+)
- (1S,2S,4R)-endo-fenchol + NADP(+) = (1S,4R)-fenchone + NADPH + H(+)
Comments:
- Isolated from the plant Foeniculum vulgare (fennel).
- NADH is slightly preferred to NADPH.
Class: Oxidoreductases (EC 1.-.-.-) > Acting on the CH-OH group of donors (EC 1.1.-.-) > With NAD(+) or NADP(+) as acceptor (EC 1.1.1.-)
Rhea reactions: (1S,2S,4R)-endo-fenchol + NAD(+) = (1S,4R)-fenchone + NADH + H(+) (RHEA:32331); (1S,2S,4R)-endo-fenchol + NADP(+) = (1S,4R)-fenchone + NADPH + H(+) (RHEA:32335)
